NNC 55-0396
Rattus norvegicus, Comparative Toxicogenomics Database, MeSH C484287

Effects on cell and tissue processes:
- NNC 55-0396 results in decreased monoatomic ion transport, in Myocytes, Smooth Muscle (PMID 20125181)
